Pathway figure: Simple Rx for congenital erythropoietic porphyria
Paper: A simple Rx for congenital erythropoietic porphyria. Janis L. Abkowitz. Blood. 2020 Nov 19;136(21):2371-2372. PMC7685213, F1
Text mining of the figure suggests these Homo sapiens genes: ALAS1, ALAS2, HMBS, UROS, PPOX, FECH, UROD

Caption: Heme synthesis and use. The heme synthetic pathway and heme’s intracellular trafficking are diagrammed. The first and rate-limiting step is catalyzed by ALAS. ALAS2 is the erythroid-specific ALAS isoform (red). The presence of an iron responsive element (IRE) in the 5′ untranslated region of ALAS2 mRNA renders it exquisitely sensitive to iron. All other cells, including hepatocytes, contain ALAS1 (blue). CEP results from mutation of UROS, the fourth enzyme of the heme synthetic pathway. Other porphyrias result from mutations of other heme synthetic pathway enzymes, eg, HMBS (hydroxymethylbilane synthase; acute intermittent porphyria), UROD (uroporphyrinogen decarboxylase; porphyria cutanea tarda), CPOX (coproporphyrinogen oxidase; hereditary coproporphyria), PPOX (protoporphyrinogen oxidase; variegate porphyria), and FECH (ferrochelatase; erythropoietic protoporphyria). Iron chelation ameliorates CEP by reducing ALAS2 translation, thus decreasing heme synthesis and the buildup of pathway intermediates proximal to UROS and their phototoxic metabolites. ER, endoplasmic reticulum; Hgb, hemoglobin. Professional illustration by Patrick Lane, ScEYEnce Studios.
